Organism: Homo sapiens
Source: DisGeNet, disease

Members (2):
- GHR, GHSR

Category: Short Stature, Idiopathic, Autosomal